An enzyme

Name of this enzyme: Deleted entry
EC 3.4.99.15
Class: Hydrolases > Acting on peptide bonds (peptidases) > Endopeptidases of unknown catalytic mechanism (sub-subclass is currently empty)

[Comment]
- Deleted entry: Paecilomyces proteinase

[History]
- EC 3.4.99.15 created 1972, deleted 1978 [transferred to EC 3.4.23.6, deleted 1992]
